L-homocysteine biosynthesis in Syntrophotalea carbinolica (strain DSM 2380 / NBRC 103641 / GraBd1) (Pelobacter carbinolicus)

Class: Amino-acid biosynthesis

Sub-pathway: L-homocysteine from S-adenosyl-L-homocysteine
Step 1 of 1: Adenosylhomocysteinase, gene ahcY (Pcar_1924), UniProt Q3A392, EC 3.13.2.1
  S-adenosyl-L-homocysteine + H2O = L-homocysteine + adenosine [RHEA:21708]
  Cofactors: NAD(+)
  Location: Cytoplasm
  Evidence for the pathway: by sequence model
